Organism: Homo sapiens
EC: 2.5.1.114
General function: Involved in methyltransferase activity
Specific function: Probable S-adenosyl-L-methionine-dependent methyltransferase that acts as a component of the wybutosine biosynthesis pathway. Wybutosine is a hyper modified guanosine with a tricyclic base found at the 3'-position adjacent to the anticodon of eukaryotic phenylalanine tRNA
Domains: Met_10 (PF02475)

Associated metabolites:
S-Adenosylmethionine

References:
PMID 14702039, PMID 15489334

Protein: tRNA wybutosine-synthesizing protein 2 homolog (gene TRMT12, UniProt Q53H54, HMDBP09050, locus 8q24.13); also called tRNA methyltransferase 12, tRNA-yW-synthesizing protein 2